o,p'-DDT
Coturnix japonica, Comparative Toxicogenomics Database, MeSH C016340

O,p'-DDT results in decreased expression of mRNA:
- AMHR2, ESR1, ESR2 (PMID 38102769)
- CALB1, SPP1 (PMID 19391684)

O,p'-DDT results in increased expression of mRNA:
- AR (PMID 38102769)

Effects on cell and tissue processes:
- o,p'-DDT results in decreased eggshell formation, in Ovum (PMID 19391684)
- o,p'-DDT affects embryonic body morphogenesis, in Embryo, Nonmammalian (PMID 38102769)
- o,p'-DDT affects female gonad morphogenesis, in Embryo, Nonmammalian, Ovary (PMID 38102769)
- o,p'-DDT results in decreased hatching, in Embryo, Nonmammalian (PMID 19391684)
- o,p'-DDT affects male gonad development, in Embryo, Nonmammalian, Testis (PMID 38102769)
- o,p'-DDT results in increased negative regulation of testosterone secretion, in Embryo, Nonmammalian, Blood, Serum (PMID 38102769)
- o,p'-DDT results in decreased oviduct development, in Oviducts (PMID 19391684)
- o,p'-DDT affects paramesonephric duct development, in Embryo, Nonmammalian, Mullerian Ducts (PMID 38102769)
